USP25: pathway-derived functional interactions
Reactome functional interaction network. Organism: Homo sapiens.

USP25 is functionally linked, without direction, to [same complex] RIGI.